EC 1.4.3.3: D-amino-acid oxidase (BRENDA) (part 10 of 19)
Reaction: a D-amino acid + H2O + O2 = a 2-oxo carboxylate + NH3 + H2O2

KM (continued):
- 0.8 mM for D-Ala (pH 8.5, 25°C, wild-type enzyme); Rhodotorula toruloides [Sacchi 2002]
- 0.8 mM for D-Ala (pH 8.5, 25°C, wild-type enzyme, at); Rhodotorula toruloides [Boselli 2004]
- 0.8 mM for D-alanine (wild type enzyme, in 50 mM sodium diphosphate, pH 8.5, at air (21%) oxygen saturation, at 25°C, apparent value); Rhodotorula toruloides [Boselli 2007]
- 0.8 mM for D-methionine (mutant enzyme M213G, apparent value, at 25°C and pH 8.5); Rhodotorula toruloides [Rosini 2008]
- 0.8 mM for O2 (at pH 8.3 and 25°C); Trigonopsis variabilis [Pollegioni 2007b]
- 0.81 mM for D-methionine; Sus scrofa [Moreno 1996]
- 0.83 mM for cephalosporin C; Trigonopsis variabilis [Schraeder 1996]
- 0.83 mM for D-alanine; Rhodotorula toruloides [Pollegioni 1995]
- 0.83 mM for D-methionine; Sus scrofa, Rhodotorula toruloides [Dixon 1965b, Pollegioni 1992]
- 0.84 mM for D-Tyr (mutant enzyme F258S, in 50 mM potassium phosphate buffer, pH 8.0, at 30°C); Trigonopsis variabilis [Komarova 2012]
- 0.85 mM for D-Pro (at pH 8.5 and 37°C); Sus scrofa [Liu 2017]
- 0.89 mM for D-Norvaline; Rhodotorula toruloides [Pollegioni 1992]
- 0.9 mM for cephalosporin C (recombinant mutant F54S, pH 7.5, 22°C); Trigonopsis variabilis [Wong 2010]
- 0.9 mM for D-Ala (pH 8.3, 25°C); Homo sapiens [Kawazoe 2006]
- 0.9 mM for D-alanine (free enzyme, in 100 mM potassium phosphate buffer at pH 8.0 and 25°C); Rhodotorula toruloides [Kuan 2008]
- 0.9 mM for D-alanine (wild type enzyme, apparent value, at 25°C and pH 8.5); Rhodotorula toruloides [Rosini 2008]
- 0.9 mM for D-Met (pH 8.3, 37°C, wild-type enzyme); Sus scrofa [Bakke 2006]
- 0.909 mM for D-Ser (pH 8.0, 37°C); Cyprinus carpio [Sarower 2005]
- 0.95 mM for O2 (cephalosporin C); Trigonopsis variabilis [Pollegioni 1993b]
- 0.96 mM for O2 (pH 8.5, 25°C, mutant enzyme Y238S); Rhodotorula toruloides [Boselli 2002]
- 1 mM for cephalosporin C (mutant enzyme Y223S, in 50 mM sodium diphosphate, pH 8.5, at air (21%) oxygen saturation, at 25°C, apparent value); Rhodotorula toruloides [Boselli 2007]
- 1 mM for cephalosporin C (mutant enzyme Y238R, in 50 mM sodium diphosphate, pH 8.5, at air (21%) oxygen saturation, at 25°C, apparent value); Rhodotorula toruloides [Boselli 2007]
- 1 mM for D-Ala (pH 8.5, 25°C); Rhodotorula toruloides [Pollegioni 2004]
- 1 mM for D-alanine (apparent value, at 25°C); Rhodotorula toruloides [Pollegioni 2007a]
- 1 mM for D-alanine (immobilized enzyme); Rhodotorula toruloides [Hsieh 2009]
- 1 mM for D-alanine (mutant T317A); Sus scrofa [Setoyama 2002]
- 1 mM for D-ethionine; Trigonopsis variabilis [Kubicek-Pranz 1985]
- 1.01 mM for D-Arg (pH 8.3, 37°C, recombinant DAO); Caenorhabditis elegans [Katane 2010b]
- 1.02 mM for O2 (D-alanine); Trigonopsis variabilis [Pollegioni 1993b]
- 1.06 mM for D-Ile (pH 8.0, 37°C); Cyprinus carpio [Sarower 2005]
- 1.1 mM for D-Ala (pH 8.5, 25°C, mutant enzyme S335G); Rhodotorula toruloides [Boselli 2004]
- 1.1 mM for D-alanine (mutant enzyme S335G, in 50 mM sodium diphosphate, pH 8.5, at air (21%) oxygen saturation, at 25°C, apparent value); Rhodotorula toruloides [Boselli 2007]
- 1.1 mM for D-alanine (mutant enzyme S335H, in 50 mM sodium diphosphate, pH 8.5, at air (21%) oxygen saturation, at 25°C, apparent value); Rhodotorula toruloides [Boselli 2007]
- 1.1 mM for D-alanine (wild-type); Sus scrofa [Setoyama 2002]
- 1.1 mM for D-proline (wild-type); Sus scrofa [Setoyama 2002]
- 1.1 mM for D-tyrosine (in 50 mM sodium diphosphate buffer (pH 8.3) at 25°C); Homo sapiens [Kawazoe 2007a]
- 1.1 mM for O2; Sus scrofa [Hamilton 1982]
- 1.13 mM for D-Pro (pH 8.0, 37°C); Cyprinus carpio [Sarower 2005]
- 1.19 mM for D-Leu (mutant enzyme F258A, in 50 mM potassium phosphate buffer, pH 8.0, at 30°C); Trigonopsis variabilis [Komarova 2012]
- 1.2 mM for cephalosporin C (recombinant mutant F54A, pH 7.5, 22°C); Trigonopsis variabilis [Wong 2010]
- 1.2 mM for D-Ala (pH 8.3, 37°C, mutant enzyme F42C); Sus scrofa [Bakke 2006]
- 1.2 mM for D-methionine (mutant enzyme M213R, apparent value, at 25°C and pH 8.5); Rhodotorula toruloides [Rosini 2008]
- 1.2 mM for D-phenylalanine (in 50 mM sodium diphosphate buffer (pH 8.3) at 25°C); Homo sapiens [Kawazoe 2007a]
- 1.2 mM for D-proline (mutant T317A); Sus scrofa [Setoyama 2002]
- 1.2 mM for D-tryptophan; Trigonopsis variabilis [Kubicek-Pranz 1985]
- 1.2 mM for D-tryptophan (free enzyme); Sus scrofa [Parkin 1979]
- 1.2 mM for O2 (at pH 8.3 and 25°C); Homo sapiens [Pollegioni 2007b]
- 1.23 mM for D-proline (wild-type, pH 8.0, 25°C); Homo sapiens [Rachadech 2020]
- 1.29 mM for D-alanine (38.3 kDa form); Rhodotorula toruloides [Pollegioni 1995]
- 1.3 mM for D-Ala (pH 8.5, 25°C); Homo sapiens [Molla 2006]
- 1.3 mM for D-alanine (apparent value, at 25°C); Homo sapiens [Pollegioni 2007a]
- 1.3 mM for D-alanine (at pH 7.0 and 25°C); Homo sapiens [Sacchi 2012]
- 1.3 mM for D-alanine (mutant enzyme Q339N, in 50 mM sodium diphosphate, pH 8.5, at air (21%) oxygen saturation, at 25°C, apparent value); Rhodotorula toruloides [Boselli 2007]
- 1.3 mM for D-alanine (pH 8, 25°C, oxygen consumption assay); Rhodotorula toruloides [Rosini 2017]
- 1.3 mM for D-arginine (mutant enzyme M213E, in 50 mM sodium diphosphate, pH 8.5, at air (21%) oxygen saturation, at 25°C, apparent value); Rhodotorula toruloides [Boselli 2007]
- 1.3 mM for D-valine (immobilized wild type enzyme, at 25°C); Rhodotorula toruloides [Rosini 2008]
- 1.36 mM for D-serine (mutant P219L, pH 8.0, 25°C); Homo sapiens [Rachadech 2020]
- 1.38 mM for D-phenylalanine (pH 8.0); Trigonopsis variabilis [Lutz-Wahl 2006]
- 1.4 mM for D-alanine (mutant enzyme W243Y); Rhodotorula toruloides [Caldinelli 2006]
- 1.4 mM for D-Phe (mutant enzyme E220D/Y224G); Sus scrofa [Setoyama 2006]
- 1.4 mM for D-Phe (wild-type enzyme); Sus scrofa [Setoyama 2006]
- 1.4 mM for D-phenylalanine (wild-type); Sus scrofa [Setoyama 2002]
- 1.4 mM for D-tryptophan; Sus scrofa [Moreno 1996]
- 1.4 mM for D-valine; Sus scrofa [Dixon 1965b, Moreno 1996]
- 1.4 mM for O2 (pH 8.5, 15°C, mutant Q144R); Rhodotorula toruloides [Rosini 2009]
- 1.5 mM for D-Ala (pH 7.5, 25°C, mutant enzyme DELTASer308-Lys321); Rhodotorula toruloides [Piubelli 2002]
- 1.5 mM for D-Dopa (at pH 7.0 and 25°C); Homo sapiens [Sacchi 2012]
- 1.5 mM for D-Dopa (in 50 mM sodium diphosphate buffer (pH 8.3) at 25°C); Homo sapiens [Kawazoe 2007a]
- 1.5 mM for D-Met (pH 8.5, 25°C, mutant enzyme M213R); Rhodotorula toruloides [Sacchi 2002]
- 1.5 mM for D-phenylalanine; Sus scrofa [Moreno 1996]
- 1.5 mM for D-tryptophan (at pH 7.0 and 25°C); Homo sapiens [Sacchi 2012]
- 1.5 mM for D-tyrosine (at pH 7.0 and 25°C); Homo sapiens [Sacchi 2012]
- 1.6 mM for cephalosporin C (recombinant wild-type enzyme, pH 7.5, 22°C); Trigonopsis variabilis [Wong 2010]
- 1.6 mM for D-4-hydroxy-phenylglycine (mutant enzyme M213G, in 75 mM sodium diphosphate buffer, pH 8.5 at 25°C); Rhodotorula toruloides [Caligiuri 2008]
- 1.6 mM for D-alanine (immobilized enzyme, in 100 mM potassium phosphate buffer at pH 8.0 and 25°C); Rhodotorula toruloides [Kuan 2008]
- 1.6 mM for D-alanine (mutant enzyme W243I, assay in presence of a large excess of free FAD (0.2 mM) in assay mixture); Rhodotorula toruloides [Caldinelli 2006]
- 1.68 mM for D-Phe (mutant enzyme F258Y, in 50 mM potassium phosphate buffer, pH 8.0, at 30°C); Trigonopsis variabilis [Komarova 2012]
- 1.7 mM for cephalosporin C (mutant enzyme Q339E, in 50 mM sodium diphosphate, pH 8.5, at air (21%) oxygen saturation, at 25°C, apparent value); Rhodotorula toruloides [Boselli 2007]
- 1.7 mM for D-Ala (pH 8.5, 25°C); Sus scrofa [Pollegioni 2004]
- 1.7 mM for D-alanine (apparent value, at 25°C); Sus scrofa [Pollegioni 2007a]
- 1.7 mM for D-Pro (pH 8.3, 25°C); Homo sapiens [Kawazoe 2006]
- 1.7 mM for D-proline; Sus scrofa [Dixon 1965b]
- 1.7 mM for D-Ser (pH 8.5, 25°C, mutant enzyme Y238F); Rhodotorula toruloides [Boselli 2002]
- 1.8 mM for D-alanine; Sus scrofa [Dixon 1965b]
- 1.8 mM for D-alanine (pH 8.5, 15°C, mutant Q144R); Rhodotorula toruloides [Rosini 2009]
- 1.81 mM for D-Leu (mutant enzyme F258Y, in 50 mM potassium phosphate buffer, pH 8.0, at 30°C); Trigonopsis variabilis [Komarova 2012]
- 1.9 mM for cephalosporin C (mutant enzyme Y228F, in 50 mM sodium diphosphate, pH 8.5, at air (21%) oxygen saturation, at 25°C, apparent value); Rhodotorula toruloides [Boselli 2007]
- 1.9 mM for cephalosporin C (mutant enzyme Y238S, in 50 mM sodium diphosphate, pH 8.5, at air (21%) oxygen saturation, at 25°C, apparent value); Rhodotorula toruloides [Boselli 2007]
- 1.9 mM for cephalosporin C (pH 8.5, 25°C, mutant enzyme Y238F); Rhodotorula toruloides [Boselli 2002]
- 1.9 mM for cephalosporin C (pH 8.5, 25°C, mutant enzyme Y238S); Rhodotorula toruloides [Boselli 2002]
- 1.9 mM for D-Phe (pH 8.3, 37°C, mutant enzyme F42C); Sus scrofa [Bakke 2006]
- 1.99 mM for thiazolidine-2-carboxylate; Sus scrofa [Dixon 1965b]
- 10 mM for D-Lys (wild-type enzyme); Sus scrofa [Setoyama 2006]
- 10.9 mM for D-leucine; [Candida] boidinii [Yurimoto 2001]
- 101 mM for D-glutamate (mutant enzyme T60A/Q144R/K152E, apparent value, at 25°C and pH 8.5); Rhodotorula toruloides [Rosini 2008]
- 11 mM for D-Asn (pH 8.5, 25°C, mutant enzyme M213R); Rhodotorula toruloides [Sacchi 2002]
- 11.1 mM for D-Thr (wild type enzyme, in 50 mM potassium phosphate buffer, pH 8.0, at 30°C); Trigonopsis variabilis [Komarova 2012]
- 12.1 mM for D-glutamate (pH 8, 55°C); Rasamsonia emersonii [Shimekake 2019]
- 12.2 mM for D-proline (mutant Y228F); Sus scrofa [Pollegioni 1994]
- 12.3 mM for D-Pro (pH 8.5, 25°C, mutant enzyme Y238S); Rhodotorula toruloides [Boselli 2002]
- 12.5 mM for D-proline (free wild type enzyme, at 25°C); Rhodotorula toruloides [Rosini 2008]
- 12.7 mM for D-Ser (pH 8.3, 37°C, wild-type enzyme); Sus scrofa [Bakke 2006]
- 1280 mM for D-Pro (pH 8.5, 25°C, mutant enzyme M213R); Rhodotorula toruloides [Sacchi 2002]
- 13 mM for cephalosporin C (double fusion enzyme, at 37°C); Rhodotorula toruloides [Wang 2008a]
- 13 mM for cephalosporin C (mutant enzyme M213R, in 50 mM sodium diphosphate, pH 8.5, at air (21%) oxygen saturation, at 25°C, apparent value); Rhodotorula toruloides [Boselli 2007]
- 13 mM for D-alanine (double fusion enzyme, at 37°C); Trigonopsis variabilis [Wang 2008a]
- 13 mM for D-Arg (wild-type enzyme); Sus scrofa [Setoyama 2006]
- 13 mM for D-arginine (mutant enzyme S335R, in 50 mM sodium diphosphate, pH 8.5, at air (21%) oxygen saturation, at 25°C, apparent value); Rhodotorula toruloides [Boselli 2007]
- 13.5 mM for D-Pro (pH 8.5, 25°C, mutant enzyme Y238F); Rhodotorula toruloides [Boselli 2002]
- 13.7 mM for D-Ser (pH 8.5, 25°C, wild-type enzyme); Rhodotorula toruloides [Boselli 2002]
- 13.75 mM for D-Ser (apparent value, free enzyme); Rhodotorula toruloides [Pernot 2008]
- 13.75 mM for D-serine; Rhodotorula toruloides [Pollegioni 1992]
- 14 mM for D-Lys (mutant enzyme E220D/Y224G); Sus scrofa [Setoyama 2006]
- 14.4 mM for D-Asn (pH 8.5, 25°C, wild-type enzyme); Rhodotorula toruloides [Sacchi 2002]
- 14.4 mM for D-Val (wild type enzyme, in 50 mM potassium phosphate buffer, pH 8.0, at 30°C); Trigonopsis variabilis [Komarova 2012]
- 14.6 mM for D-Lysine (pH 8, 25°C, oxygen consumption assay); Rhodotorula toruloides [Rosini 2017]
- 14.6 mM for D-Lysine (wild type enzyme, apparent value, at 25°C and pH 8.5); Rhodotorula toruloides [Rosini 2008]
- 140 mM for D-alanine (in 75 mM sodium diphosphate buffer (pH 8.3) at 25°C); Rattus norvegicus [Frattini 2011]
- 140 mM for Gly (pH 8.3, 25°C); Homo sapiens [Kawazoe 2006]
- 143 mM for D-methionine (wild-type); Sus scrofa [Pollegioni 1994]
- 15 mM for D-Aspartate (mutant enzyme S335R, in 50 mM sodium diphosphate, pH 8.5, at air (21%) oxygen saturation, at 25°C, apparent value); Rhodotorula toruloides [Boselli 2007]
- 15 mM for D-Aspartate (mutant enzyme Y228F, in 50 mM sodium diphosphate, pH 8.5, at air (21%) oxygen saturation, at 25°C, apparent value); Rhodotorula toruloides [Boselli 2007]
- 15 mM for D-tryptophan (in 75 mM sodium diphosphate buffer (pH 8.3) at 25°C); Rattus norvegicus [Frattini 2011]
- 15.5 mM for D-proline (38.3 kDa form); Rhodotorula toruloides [Pollegioni 1995]
- 15.6 mM for D-methionine (mutant Y224F); Sus scrofa [Pollegioni 1994]
- 150 mM for D-Aspartate (mutant enzyme Y223F, in 50 mM sodium diphosphate, pH 8.5, at air (21%) oxygen saturation, at 25°C, apparent value); Rhodotorula toruloides [Boselli 2007]
- 16.6 mM for D-Lysine (mutant enzyme T60A/Q144R/K152E, apparent value, at 25°C and pH 8.5); Rhodotorula toruloides [Rosini 2008]
- 16.7 mM for D-Ala (wild type enzyme, in 50 mM potassium phosphate buffer, pH 8.0, at 30°C); Trigonopsis variabilis [Komarova 2012]
- 17 mM for D-Aspartate (mutant enzyme Y238S, in 50 mM sodium diphosphate, pH 8.5, at air (21%) oxygen saturation, at 25°C, apparent value); Rhodotorula toruloides [Boselli 2007]
- 17.3 mM for D-serine; Trigonopsis variabilis [Schraeder 1996]
- 17.8 mM for D-Ala (pH 8.5, 25°C, mutant enzyme M213R); Rhodotorula toruloides [Sacchi 2002]
- 18 mM for D-alanine; Sus scrofa [Moreno 1996]
- 18 mM for D-alanine (mutant enzyme M213R, in 50 mM sodium diphosphate, pH 8.5, at air (21%) oxygen saturation, at 25°C, apparent value); Rhodotorula toruloides [Boselli 2007]
- 18 mM for D-arginine (wild type enzyme, in 50 mM sodium diphosphate, pH 8.5, at air (21%) oxygen saturation, at 25°C, apparent value); Rhodotorula toruloides [Boselli 2007]
- 18 mM for D-Asp (pH 8.5, 25°C, wild-type enzyme); Rhodotorula toruloides [Sacchi 2002, Boselli 2004]
- 18 mM for D-Aspartate (wild type enzyme, in 50 mM sodium diphosphate, pH 8.5, at air (21%) oxygen saturation, at 25°C, apparent value); Rhodotorula toruloides [Boselli 2007]
- 18 mM for N-Methyl-D-aspartate (pH 8.5, 25°C, mutant enzyme M213R); Rhodotorula toruloides [Sacchi 2002]
- 18.12 mM for D-alanine (mutant D206A); Trigonopsis variabilis [Ju 1998]
- 18.3 mM for D-phenylalanine (mutant Y228F); Sus scrofa [Pollegioni 1994]
- 18.5 mM for D-alanine (mutant enzyme M213R, apparent value, at 25°C and pH 8.5); Rhodotorula toruloides [Rosini 2008]
- 18.89 mM for D-valine; Rhodotorula toruloides [Pollegioni 1992]
- 18.9 mM for D-Val (pH 8.5, 25°C, wild-type enzyme); Rhodotorula toruloides [Boselli 2002]
- 18.9 mM for D-valine (free wild type enzyme, at 25°C); Rhodotorula toruloides [Rosini 2008]
- 180 mM for Gly (pH 8.5, 25°C); Homo sapiens [Molla 2006]
- 180 mM for glycine (at pH 7.0 and 25°C); Homo sapiens [Sacchi 2012]
- 1800 mM for L-Pro (at pH 8.5 and 37°C); Sus scrofa [Liu 2017]
- 19.2 mM for D-arginine (pH 8, 55°C); Rasamsonia emersonii [Shimekake 2019]
- 2 mM for D-alanine (at pH 8.3 and 25°C); Sus scrofa [Pollegioni 2007b]
- 2 mM for D-alanine (free enzyme, in 100 mM potassium phosphate buffer, pH 8.0, at 25°C); Rhodotorula toruloides [Wang 2008b]
- 2 mM for D-alanine (immobilized enzyme, in 100 mM potassium phosphate buffer, pH 8.0, at 25°C); Rhodotorula toruloides [Wang 2008b]
- 2 mM for D-alanine (native enzyme, at 37°C); Rhodotorula toruloides [Wang 2008a]
- 2 mM for D-Asp (pH 8.5, 25°C, mutant enzyme M213R); Rhodotorula toruloides [Sacchi 2002]
- 2 mM for D-Aspartate (mutant enzyme M213R, in 50 mM sodium diphosphate, pH 8.5, at air (21%) oxygen saturation, at 25°C, apparent value); Rhodotorula toruloides [Boselli 2007]
- 2-3 mM for D-arginine (mutant enzyme Y223S, in 50 mM sodium diphosphate, pH 8.5, at air (21%) oxygen saturation, at 25°C, apparent value); Rhodotorula toruloides [Boselli 2007]
- 2.1 mM for D-4-hydroxy-phenylglycine (wild type enzyme, in 75 mM sodium diphosphate buffer, pH 8.5 at 25°C); Rhodotorula toruloides [Caligiuri 2008]
- 2.3 mM for cephalosporin C (pH 8.5, 25°C); Sus scrofa [Pollegioni 2004]
- 2.3 mM for D-alanine (free enzyme); Sus scrofa [Parkin 1979]
- 2.3 mM for D-alanine (wild-type); Sus scrofa [Pollegioni 1994]
- 2.3 mM for O2 (at pH 8.3 and 25°C); Rhodotorula toruloides [Pollegioni 2007b]
- 2.3 mM for O2 (pH 8.5, 25°C, wild-type enzyme); Rhodotorula toruloides [Boselli 2002]
- 2.3 mM for O2 (pH 8.5, 25°C, wild-type enzyme, reaction with D-Ala); Rhodotorula toruloides [Boselli 2004]
- 2.3 mM for O2 (wild-type); Rhodotorula toruloides [Molla 2000]
- 2.4 mM for 1,1-diphenylmethanamine (mutant I230C/R283G, 30°C, pH 8.0); Sus scrofa [Yasukawa 2018]
- 2.4 mM for cephalosporin C (pH 8.5, 25°C); Trigonopsis variabilis [Pollegioni 2004]
- 2.5 mM for cephalosporin C (mutant enzyme S335R, in 50 mM sodium diphosphate, pH 8.5, at air (21%) oxygen saturation, at 25°C, apparent value); Rhodotorula toruloides [Boselli 2007]
- 2.5 mM for D-Ala (pH 8.3, 37°C, wild-type enzyme); Sus scrofa [Bakke 2006]
- 2.5 mM for D-arginine (mutant enzyme S335H, in 50 mM sodium diphosphate, pH 8.5, at air (21%) oxygen saturation, at 25°C, apparent value); Rhodotorula toruloides [Boselli 2007]
- 2.5 mM for D-glutamine (mutant enzyme M213G, apparent value, at 25°C and pH 8.5); Rhodotorula toruloides [Rosini 2008]
- 2.6 mM for D-Ala (pH 8.5, 25°C, wild-type enzyme); Rhodotorula toruloides [Boselli 2002]
- 2.6 mM for D-alanine (at pH 8.3 and 25°C); Rhodotorula toruloides [Pollegioni 2007b]
- 2.6 mM for D-alanine (pH 8.5, 15°C, wild-type enzyme); Rhodotorula toruloides [Rosini 2009, Saam 2010]
- 2.6 mM for D-alanine (wild-type); Rhodotorula toruloides [Molla 2000]
- 2.63 mM for 1,1-diphenylmethanamine (mutant I230F/R283G, 30°C, pH 8.0); Sus scrofa [Yasukawa 2018]
- 2.7 mM for D-alanine (pH 8, 55°C); Rasamsonia emersonii [Shimekake 2019]
- 2.7 mM for D-phenylalanine (at pH 7.0 and 25°C); Homo sapiens [Sacchi 2012]
- 2.7 mM for D-Trp (mutant enzyme F258Y, in 50 mM potassium phosphate buffer, pH 8.0, at 30°C); Trigonopsis variabilis [Komarova 2012]
- 2.72 mM for D-Phe (pH 8.3, 37°C, recombinant DAO); Caenorhabditis elegans [Katane 2010b]
- 2.8 mM for cephalosporin C (mutant enzyme S335G, in 50 mM sodium diphosphate, pH 8.5, at air (21%) oxygen saturation, at 25°C, apparent value); Rhodotorula toruloides [Boselli 2007]
- 2.8 mM for D-alanine (mutant Y224F); Sus scrofa [Pollegioni 1994]
- 2.89 mM for D-His (pH 8.3, 37°C, recombinant DAO); Caenorhabditis elegans [Katane 2010b]
- 2.9 mM for (R)-alpha-methylbenzylamine (mutant Y228L/R283G, pH 8, 25°C. The kcat/Km profile exhibits a maximum at pH 10); Sus scrofa [Trimmer 2017]
- 2.9 mM for D-Met (mutant enzyme F258A, in 50 mM potassium phosphate buffer, pH 8.0, at 30°C); Trigonopsis variabilis [Komarova 2012]
- 2.9 mM for D-Ser (pH 8.5, 25°C, mutant enzyme Y238S); Rhodotorula toruloides [Boselli 2002]
- 2.94 mM for (RS)-1-(4-chlorophenyl)-1-phenylmethanamine (mutant I230A/R283G, 30°C, pH 8.0); Sus scrofa [Yasukawa 2018]
- 2.96 mM for (RS)-1-(4-chlorophenyl)-1-phenylmethanamine (mutant I230C/R283G, 30°C, pH 8.0); Sus scrofa [Yasukawa 2018]
- 2.96 mM for D-Met (at pH 8.0 and 37°C); uncultured bacterium [Ou 2015]
- 20 mM for cephalosporin C (double fusion enzyme, at 37°C); Trigonopsis variabilis [Wang 2008a]
- 20 mM for D-Lys (mutant enzyme R221D/Y224G); Sus scrofa [Setoyama 2006]
- 20 mM for D-Ser (pH 8.3, 37°C, recombinant DAO); Caenorhabditis elegans [Katane 2010b]
- 20 mM for D-valine; Trigonopsis variabilis [Kubicek-Pranz 1985]
- 20 mM for L-Pro (at pH 8.0 and 37°C); Sus scrofa [Liu 2017]
- 20.52 mM for D-alanine (mutant D206S); Trigonopsis variabilis [Ju 1998]
- 20.8 mM for D-serine (mutant T317A); Sus scrofa [Setoyama 2002]
- 2000 mM for D-Asp (pH 8.5, 25°C); Homo sapiens [Molla 2006]
- 2000 mM for D-Aspartate (at pH 7.0 and 25°C); Homo sapiens [Sacchi 2012]
- 21.1 mM for D-glutamate (mutant enzyme M213R, apparent value, at 25°C and pH 8.5); Rhodotorula toruloides [Rosini 2008]
- 21.41 mM for D-cysteine; Rhodotorula toruloides [Pollegioni 1992]
- 21.47 mM for D-proline; Rhodotorula toruloides [Pollegioni 1992]
- 21.5 mM for D-Pro (pH 8.5, 25°C, wild-type enzyme); Rhodotorula toruloides [Sacchi 2002, Boselli 2002]
- 21.5 mM for D-proline; Rhodotorula toruloides [Pollegioni 1995]
- 22 mM for D-Asn (mutant enzyme F258A, in 50 mM potassium phosphate buffer, pH 8.0, at 30°C); Trigonopsis variabilis [Komarova 2012]
- 22.6 mM for D-Asn (wild type enzyme, in 50 mM potassium phosphate buffer, pH 8.0, at 30°C); Trigonopsis variabilis [Komarova 2012]
- 23 mM for cephalosporin C; Trigonopsis variabilis [Pollegioni 1993b]
- 25 mM for D-serine; Trigonopsis variabilis [Kubicek-Pranz 1985]
- 252 mM for L-Pro (at pH 7.5 and 37°C); Sus scrofa [Liu 2017]
- 27 mM for D-alanine (mutant Y228F); Sus scrofa [Pollegioni 1994]
- 27.4 mM for D-alanine; Candida tropicalis [Yoshizawa 1986]
- 27.4 mM for D-methionine; [Candida] boidinii [Yurimoto 2001]
- 28 mM for cephalosporin C (mutant enzyme M213E, in 50 mM sodium diphosphate, pH 8.5, at air (21%) oxygen saturation, at 25°C, apparent value); Rhodotorula toruloides [Boselli 2007]
- 28 mM for D-Asp (pH 8.5, 25°C, mutant enzyme M213R/Y238R); Rhodotorula toruloides [Sacchi 2002]
- 29 mM for D-arginine (mutant enzyme Y223F, in 50 mM sodium diphosphate, pH 8.5, at air (21%) oxygen saturation, at 25°C, apparent value); Rhodotorula toruloides [Boselli 2007]
- 29 mM for D-Asn (mutant enzyme F258Y, in 50 mM potassium phosphate buffer, pH 8.0, at 30°C); Trigonopsis variabilis [Komarova 2012]
- 29.3 mM for D-Lys (wild type enzyme, in 50 mM potassium phosphate buffer, pH 8.0, at 30°C); Trigonopsis variabilis [Komarova 2012]
- 3 mM for D-alanine (free enzyme, in 100 mM potassium phosphate buffer, pH 8.0, at 25°C); Trigonopsis variabilis [Wang 2008b]
- 3 mM for D-alanine (native enzyme, at 37°C); Trigonopsis variabilis [Wang 2008a]
- 3 mM for D-Arg (mutant enzyme E220D/Y224G); Sus scrofa [Setoyama 2006]
- 3 mM for D-Arg (mutant enzyme R221D/Y224G); Sus scrofa [Setoyama 2006]
- 3 mM for D-valine; Trigonopsis variabilis [Schraeder 1996]
- 3 mM for O2 (pH 8.5, 15°C, wild-type enzyme); Rhodotorula toruloides [Saam 2010]
- 3.1 mM for D-Val (mutant enzyme E220D/Y224G); Sus scrofa [Setoyama 2006]
- 3.3 mM for D-Met (mutant enzyme F258S, in 50 mM potassium phosphate buffer, pH 8.0, at 30°C); Trigonopsis variabilis [Komarova 2012]
- 3.3 mM for D-Ser (wild-type enzyme); Sus scrofa [Setoyama 2006]
- 3.5 mM for D-phenylglycine (wild type enzyme, in 75 mM sodium diphosphate buffer, pH 8.5 at 25°C); Rhodotorula toruloides [Caligiuri 2008]
- 3.5 mM for D-valine (free enzyme); Sus scrofa [Parkin 1979]
- 3.6 mM for D-Phe (pH 8.3, 37°C, wild-type enzyme); Sus scrofa [Bakke 2006]
- 3.6 mM for D-Ser (pH 8.3, 25°C); Homo sapiens [Kawazoe 2006]
- 3.62 mM for D-Ser (apparent value, immobilized enzyme); Rhodotorula toruloides [Pernot 2008]
- 3.7 mM for D-Val (mutant enzyme R221D/Y224G); Sus scrofa [Setoyama 2006]
- 3.73 mM for (RS)-1-(4-chlorophenyl)-1-phenylmethanamine (mutant I230F/R283G, 30°C, pH 8.0); Sus scrofa [Yasukawa 2018]
- 3.8 mM for cephalosporin C (mutant enzyme Q339E, in 50 mM sodium diphosphate, pH 8.5, at air (21%) oxygen saturation, at 25°C, apparent value); Rhodotorula toruloides [Boselli 2007]
- 3.8 mM for D-Gln (pH 8.5, 25°C, mutant enzyme M213R); Rhodotorula toruloides [Sacchi 2002]
- 3.9 mM for D-serine (in 50 mM sodium diphosphate buffer (pH 8.3) at 25°C); Homo sapiens [Kawazoe 2007a]
- 3.95 mM for D-valine; [Candida] boidinii [Yurimoto 2001]
- 30 mM for D-Asp (pH 8.5, 25°C, mutant enzyme S335G); Rhodotorula toruloides [Boselli 2004]
- 30 mM for D-Aspartate (mutant enzyme S335G, in 50 mM sodium diphosphate, pH 8.5, at air (21%) oxygen saturation, at 25°C, apparent value); Rhodotorula toruloides [Boselli 2007]
- 30.5 mM for D-Ala (at pH 7.0 and 37°C); Sus scrofa [Liu 2017]
- 310 mM for D-alanine (mutant R285A); Rhodotorula toruloides [Molla 2000]
- 310 mM for D-serine (in 75 mM sodium diphosphate buffer (pH 8.3) at 25°C); Rattus norvegicus [Frattini 2011]
- 33 mM for D-Aspartate (mutant enzyme Y223S, in 50 mM sodium diphosphate, pH 8.5, at air (21%) oxygen saturation, at 25°C, apparent value); Rhodotorula toruloides [Boselli 2007]
- 33 mM for D-Glu (pH 8.5, 25°C, mutant enzyme M213R); Rhodotorula toruloides [Sacchi 2002]
- 33.7 mM for D-serine; [Candida] boidinii [Yurimoto 2001]
- 35 mM for D-phenylalanine (in 75 mM sodium diphosphate buffer (pH 8.3) at 25°C); Rattus norvegicus [Frattini 2011]
- 36.6 mM for D-Ser (wild type enzyme, in 50 mM potassium phosphate buffer, pH 8.0, at 30°C); Trigonopsis variabilis [Komarova 2012]
- 362 mM for L-Ala (at pH 7.0 and 37°C); Sus scrofa [Liu 2017]
- 38.2 mM for D-Ala (at pH 9.8 and 37°C); Sus scrofa [Liu 2017]
- 4 mM for cephalosporin C (pH 8.5, 25°C); Rhodotorula toruloides [Pollegioni 2004]
- 4 mM for D-alanine (immobilized enzyme, in 100 mM potassium phosphate buffer, pH 8.0, at 25°C); Trigonopsis variabilis [Wang 2008b]
- 4 mM for D-serine (pH 8.5, 25°C, recombinant EGFP-DAAO); Homo sapiens [Caldinelli 2010]
- 4.1 mM for D-Pro (mutant enzyme E220D/Y224G); Sus scrofa [Setoyama 2006]
- 4.2 mM for D-Met (mutant enzyme F258Y, in 50 mM potassium phosphate buffer, pH 8.0, at 30°C); Trigonopsis variabilis [Komarova 2012]
- 4.28 mM for D-alanine; [Candida] boidinii [Yurimoto 2001]
- 4.29 mM for D-serine (wild-type, pH 8.0, 25°C); Homo sapiens [Rachadech 2020]
- 4.3 mM for cephalosporin C (mutant enzyme S335H, in 50 mM sodium diphosphate, pH 8.5, at air (21%) oxygen saturation, at 25°C, apparent value); Rhodotorula toruloides [Boselli 2007]
- 4.3 mM for D-alanine (apparent value, at 25°C); [Candida] boidinii [Pollegioni 2007a]
- 4.3 mM for D-valine (mutant T317A); Sus scrofa [Setoyama 2002]
- 4.5 mM for D-alanine (at pH 8.3 and 25°C); Trigonopsis variabilis [Pollegioni 2007b]
- 4.6 mM for D-Gln (pH 8.5, 25°C, wild-type enzyme); Rhodotorula toruloides [Sacchi 2002]
- 4.63 mM for D-alanine (wild-type); Trigonopsis variabilis [Ju 1998]
- 4.7 mM for D-alanine (pH 8.5, 15°C, mutant S19G/S120P/Q144R/K321M/A345V); Rhodotorula toruloides [Rosini 2009]
- 4.7 mM for D-Ser (pH 8.3, 37°C, mutant enzyme F42C); Sus scrofa [Bakke 2006]
- 4.8 mM for cephalosporin C (recombinant mutant F54Y, pH 7.5, 22°C); Trigonopsis variabilis [Wong 2010]
- 4.8 mM for D-serine (wild-type); Sus scrofa [Setoyama 2002]
- 4.9 mM for D-alanine (mutant enzyme M213G, apparent value, at 25°C and pH 8.5); Rhodotorula toruloides [Rosini 2008]
- 40 mM for D-alanine (mutant enzyme M213E, in 50 mM sodium diphosphate, pH 8.5, at air (21%) oxygen saturation, at 25°C, apparent value); Rhodotorula toruloides [Boselli 2007]
- 41 mM for D-Val (mutant enzyme F258A, in 50 mM potassium phosphate buffer, pH 8.0, at 30°C); Trigonopsis variabilis [Komarova 2012]

References:
[Sacchi 2002] Sacchi, S.; Lorenzi, S.; Molla, G.; Pilone, M.S.; Rossetti, C.; Pollegioni, L. Engineering the substrate specificity of D-amino-acid oxidase (2002), J. Biol. Chem., 277, 27510-27516.
[Dixon 1965b] Dixon, M.; Kleppe, K. D-Amino acid oxidase II. specificity, competitive inhibition and reaction sequence (1965), Biochim. Biophys. Acta, 96, 368-382.
[Pollegioni 1992] Pollegioni, L.; Falbo, A.; Pilone, M.S. Specificity and kinetics of Rhodotorula gracilis D-amino acid oxidase (1992), Biochim. Biophys. Acta, 1120, 11-16.
[Yoshizawa 1986] Yoshizawa, M.; Ueda, M.; Mozaffar, S.; Tanaka, A. Some properties of peroxisome-associated D-amino acid oxidase from Candida tropicalis (1986), Agric. Biol. Chem., 50, 2637-2638.
[Parkin 1979] Parkin, K.; Hultin, H.O. Immobilization and characterization of D-amino acid oxidase (1979), Biotechnol. Bioeng., 21, 939-953.
[Hamilton 1982] Hamilton, G.A.; Buckthal, D.J. The inhibition of mammalian D-amino acid oxidase by metabolites and drugs. Inferences concerning physiological function (1982), Bioorg. Chem., 11, 350-370.
[Kubicek-Pranz 1985] Kubicek-Pranz, E.M.; Röhr, M. D-amino acid oxidase from the yeast Trigonopsis variabilis (1985), J. Appl. Biochem., 7, 104-113.
[Schraeder 1996] Schraeder, T.; Andreesen, J.R. Properties and chemical modification of D-amino acid oxidase from Trigonopsis variabilis (1996), Arch. Microbiol., 165, 41-47.
[Yurimoto 2001] Yurimoto, H.; Hasegawa, T.; Sakai, Y.; Kato, N.; Biosci. Biotechnol. Biochem. 65, 627-633 (2001) Characterization and high-level production of D-amino acid oxidase in Candida boidinii
[Setoyama 2002] Setoyama, C.; Nishina,Y.; Tamaoki, H.; Mizutani, H.; Miyahara, I.; Hirotsu, K.; Shiga, K.; Miura, R. Effects of hydrogen bond in association with flavin and substrate in flavoenzyme D-amino acid oxidase. The catalytic and structural roles of gly313 and thr317 (2002), J. Biochem., 131, 59-69.
[Molla 2000] Molla, G.; Porrini, D.; Job, V.; Motteran, L.; Vegezzi, C.; Campaner, S.; Pilone, M.S.; Pollegioni, L. Role of arginine 285 in the active site of Rhodotorula gracilis D-amino acid oxidase. A site-directed mutagenesis study (2000), J. Biol. Chem., 275, 24715-24721.
[Ju 1998] Ju, S.S.; Lin, L.L.; Wang, W.C.; Hsu, W.H. A conserved aspartate is essential for FAD binding and catalysis in the D-amino acid oxidase from Trigonopsis variabilis (1998), FEBS Lett., 436, 119-122.
[Pollegioni 1994] Pollegioni, L.; Fukui, K.; Massey, V. Studies on the kinetic mechanism of pig kidney D-amino acid oxidase by site-directed mutagenesis of tyrosine 224 and tyrosine 228 (1994), J. Biol. Chem., 269, 31666-31673.
[Pollegioni 1995] Pollegioni, L.; Ceciliani, F.; Curti, B.; Ronchi, S.; Pilone, M.S.; Biochem. J. 310, 577-583 (1995) Studies on the structural and functional aspects of Rhodotorula gracilis D-amino acid oxidase by limited trypsinolysis
[Moreno 1996] Moreno, J.A.; Montes, F.J.; Catalan, J.; Galan, M.A. Inhibition of D-amino acid oxidase by alpha-keto acids analogs of amino acids (1996), Enzyme Microb. Technol., 18, 379-382.
[Pollegioni 1993b] Pollegioni, L.; Buto, S.; Tischer, W.; Ghisla, S.; Pilone, M.S. Characterization of D-amino acid oxidase from Trigonopsis variabilis (1993), Biochem. Mol. Biol. Int., 31, 709-717.
[Boselli 2004] Boselli, A.; Piubelli, L.; Molla, G.; Sacchi, S.; Pilone, M.S.; Ghisla, S.; Pollegioni, L. On the mechanism of Rhodotorula gracilis D-amino acid oxidase: role of the active site serine 335 (2004), Biochim. Biophys. Acta, 1702, 19-32.
[Pollegioni 2004] Pollegioni, L.; Caldinelli, L.; Molla, G.; Sacchi, S.; Pilone, M.S. Catalytic properties of D-amino acid oxidase in cephalosporin C bioconversion: a comparison between proteins from different sources (2004), Biotechnol. Prog., 20, 467-473.
[Sarower 2005] Sarower, M.G.; Okada, S.; Abe, H. Catalytic and structural characteristics of carp hepatopancreas D-amino acid oxidase expressed in Escherichia coli (2005), Comp. Biochem. Physiol. B, 140, 417-425.
[Boselli 2002] Boselli, A.; Sacchi, S.; Job, V.; Pilone, M.S.; Pollegioni, L. Role of tyrosine 238 in the active site of Rhodotorula gracilis D-amino acid oxidase. A site-directed mutagenesis study (2002), Eur. J. Biochem., 269, 4762-4771.
[Piubelli 2002] Piubelli, L.; Caldinelli, L.; Molla, G.; Pilone, M.S.; Pollegioni, L. Conversion of the dimeric D-amino acid oxidase from Rhodotorula gracilis to a monomeric form. A rational mutagenesis approach (2002), FEBS Lett., 526, 43-48.
[Bakke 2006] Bakke, M.; Setoyama, C.; Miura, R.; Kajiyama, N. Thermostabilization of porcine kidney D-amino acid oxidase by a single amino acid substitution (2006), Biotechnol. Bioeng., 93, 1023-1027.
[Caldinelli 2006] Caldinelli, L.; Molla, G.; Pilone, M.S.; Pollegioni, L. Tryptophan 243 affects interprotein contacts, cofactor binding and stability in D-amino acid oxidase from Rhodotorula gracilis (2006), FEBS J., 273, 504-512.
[Molla 2006] Molla, G.; Sacchi, S.; Bernasconi, M.; Pilone, M.S.; Fukui, K.; Polegioni, L. Characterization of human D-amino acid oxidase (2006), FEBS Lett., 580, 2358-2364.
[Setoyama 2006] Setoyama, C.; Nishina, Y.; Mizutani, H.; Miyahara, I.; Hirotsu, K.; Kamiya, N.; Shiga, K.; Miura, R. Engineering the substrate specificity of porcine kidney D-amino acid oxidase by mutagenesis of the active-site lid (2006), J. Biochem., 139, 873-879.
[Lutz-Wahl 2006] Lutz-Wahl, S.; Trost, E.M.; Wagner, B.; Manns, A.; Fischer, L. Performance of D-amino acid oxidase in presence of ionic liquids (2006), J. Biotechnol., 124, 163-171.
[Kawazoe 2006] Kawazoe, T.; Tsuge, H.; Pilone, M.S.; Fukui, K. Crystal structure of human D-amino acid oxidase: context-dependent variability of the backbone conformation of the VAAGL hydrophobic stretch located at the si-face of the flavin ring (2006), Protein Sci., 15, 2708-2717.
[Pernot 2008] Pernot, P.; Mothet, J.P.; Schuvailo, O.; Soldatkin, A.; Pollegioni, L.; Pilone, M.; Adeline, M.T.; Cespuglio, R.; Marinesco, S. Characterization of a yeast D-amino acid oxidase microbiosensor for D-serine detection in the central nervous system (2008), Anal. Chem., 80, 1589-1597.
[Kawazoe 2007a] Kawazoe, T.; Tsuge, H.; Imagawa, T.; Aki, K.; Kuramitsu, S.; Fukui, K. Structural basis of D-DOPA oxidation by D-amino acid oxidase: altersodiumtive pathway for dopamine biosynthesis (2007), Biochem. Biophys. Res. Commun., 355, 385-391.
[Boselli 2007] Boselli, A.; Piubelli, L.; Molla, G.; Pilone, M.S.; Pollegioni, L.; Sacchi, S. Investigating the role of active site residues of Rhodotorula gracilis D-amino acid oxidase on its substrate specificity (2007), Biochimie, 89, 360-368.
[Wang 2008a] Wang, S.J.; Yu, C.Y.; Lee, C.K.; Chern, M.K.; Kuan, I.C. Subunit fusion of two yeast D-amino acid oxidases enhances their thermostability and resistance to H2O2 (2008), Biotechnol. Lett., 30, 1415-1422.
[Wang 2008b] Wang, S.J.; Yu, C.Y.; Kuan, I.C. Stabilization of native and double D-amino acid oxidases from Rhodosporidium toruloides and Trigonopsis variabilis by immobilization on streptavidin-coated magnetic beads (2008), Biotechnol. Lett., 30, 1973-1981.
[Pollegioni 2007a] Pollegioni, L.; Piubelli, L.; Sacchi, S.; Pilone, M.S.; Molla, G. Physiological functions of D-amino acid oxidases: from yeast to humans (2007), Cell. Mol. Life Sci., 64, 1373-1394.
[Pollegioni 2007b] Pollegioni, L.; Sacchi, S.; Caldinelli, L.; Boselli, A.; Pilone, M.S.; Piubelli, L.; Molla, G. Engineering the properties of D-amino acid oxidases by a rational and a directed evolution approach (2007), Curr. Protein Pept. Sci., 8, 600-618.
[Kuan 2008] Kuan, I.; Liao, R.; Hsieh, H.; Chen, K.; Yu, C. Properties of Rhodotorula gracilis D-amino acid oxidase immobilized on magnetic beads through His-tag (2008), J. Biosci. Bioeng., 105, 110-115.
[Rosini 2008] Rosini, E.; Molla, G.; Rossetti, C.; Pilone, M.S.; Pollegioni, L.; Sacchi, S. A biosensor for all D-amino acids using evolved D-amino acid oxidase (2008), J. Biotechnol., 135, 377-384.
[Caligiuri 2008] Caligiuri, A.; DArrigo, P.; Rosini, E.; Pedrocchi-Fantoni, G.; Tessaro, D.; Molla, G.; Servi, S.; Pollegioni, L. Activity of yeast D-amino acid oxidase on aromatic unnatural amino acids (2008), J. Mol. Catal. B, 50, 93-98.
[Hsieh 2009] Hsieh, H.C.; Kuan, I.C.; Lee, S.L.; Tien, G.Y.; Wang, Y.J.; Yu, C.Y. Stabilization of D-amino acid oxidase from Rhodosporidium toruloides by immobilization onto magnetic nanoparticles (2009), Biotechnol. Lett., 31, 557-563.
[Rosini 2009] Rosini, E.; Pollegioni, L.; Ghisla, S.; Orru, R.; Molla, G. Optimization of D-amino acid oxidase for low substrate concentrations - towards a cancer enzyme therapy (2009), FEBS J., 276, 4921-4932.
[Katane 2010b] Katane, M.; Saitoh, Y.; Seida, Y.; Sekine, M.; Furuchi, T.; Homma, H.; Chem. Biodivers. 7, 1424-1434 (2010) Comparative characterization of three D-aspartate oxidases and one D-amino acid oxidase from Caenorhabditis elegans
[Saam 2010] Saam, J.; Rosini, E.; Molla, G.; Schulten, K.; Pollegioni, L.; Ghisla, S. O2 reactivity of flavoproteins: dynamic access of dioxygen to the active site and role of a H+ relay system in D-amino acid oxidase (2010), J. Biol. Chem., 285, 24439-24446.
[Wong 2010] Wong, K.S.; Fong, W.P.; Tsang, P.W. A single Phe54Tyr substitution improves the catalytic activity and thermostability of Trigonopsis variabilis D-amino acid oxidase (2010), New Biotechnol., 27, 78-84.
[Caldinelli 2010] Caldinelli, L.; Molla, G.; Bracci, L.; Lelli, B.; Pileri, S.; Cappelletti, P.; Sacchi, S.; Pollegioni, L. Effect of ligand binding on human D-amino acid oxidase: implications for the development of new drugs for schizophrenia treatment (2010), Protein Sci., 19, 1500-1512.
[Sacchi 2012] Sacchi, S.; Caldinelli, L.; Cappelletti, P.; Pollegioni, L.; Molla, G. Structure-function relationships in human D-amino acid oxidase (2012), Amino Acids, 43, 1833-1850.
[Komarova 2012] Komarova, N.V.; Golubev, I.V.; Khoronenkova, S.V.; Chubar, T.A.; Tishkov, V.I.; Biochemistry 77, 1181-1189 (2012) Engineering of substrate specificity of D-amino acid oxidase from the yeast Trigonopsis variabilis: directed mutagenesis of Phe258 residue
[Frattini 2011] Frattini, L.F.; Piubelli, L.; Sacchi, S.; Molla, G.; Pollegioni, L. Is rat an appropriate animal model to study the involvement of D-serine catabolism in schizophrenia? Insights from characterization of D-amino acid oxidase (2011), FEBS J., 278, 4362-4373.
[Ou 2015] Ou, Q.; Liu, Y.; Deng, J.; Chen, G.; Yang, Y.; Shen, P.; Wu, B.; Jiang, C. A novel D-amino acid oxidase from a contaminated agricultural soil metagenome and its characterization (2015), Antonie van Leeuwenhoek, 107, 1615-1623 .
[Liu 2017] Liu, Q.; Chen, L.; Zhang, Z.; Du, B.; Xiao, Y.; Yang, K.; Gong, L.; Wu, L.; Li, X.; He, Y. pH-Dependent enantioselectivity of D-amino acid oxidase in aqueous solution (2017), Sci. Rep., 7, 2994 .
[Trimmer 2017] Trimmer, E.E.; Wanninayake, U.S.; Fitzpatrick, P.F. Mechanistic studies of an amine oxidase derived from D-amino acid oxidase (2017), Biochemistry, 56, 2024-2030 .
[Yasukawa 2018] Yasukawa, K.; Motojima, F.; Ono, A.; Asano, Y. Expansion of the substrate specificity of porcine kidney D-amino acid oxidase for S-stereoselective oxidation of 4-Cl-benzhydrylamine (2018), ChemCatChem, 10, 3500-3505 .
[Rosini 2017] Rosini, E.; Caldinelli, L.; Piubelli, L. Assays of D-amino acid oxidase activity (2017), Front. Mol. Biosci., 4, 102 .
[Rachadech 2020] Rachadech, W.; Kato, Y.; Abou El-Magd, R.M.; Shishido, Y.; Kim, S.H.; Sogabe, H.; Maita, N.; Yorita, K.; Fukui, K. P219L substitution in human D-amino acid oxidase impacts the ligand binding and catalytic efficiency (2020), J. Biochem., 168, 557-567 .
[Shimekake 2019] Shimekake, Y.; Furuichi, T.; Abe, K.; Kera, Y.; Takahashi, S. A novel thermostable D-amino acid oxidase of the thermophilic fungus Rasamsonia emersonii strain YA (2019), Sci. Rep., 9, 11948 .